Pathway figure: Neutrophil extracellular traps (NETs) in renal cell carcinoma (RCC): mechanisms, microenvironmental interactions, and therapeutic strategies
Paper: Neutrophil extracellular traps and metabolic reprogramming in renal cell carcinoma: implications for tumor progression and immune-based therapeutics. Asif Shahzad, et al. Cancer Biol Med. 2025 Nov 15;22(11). PMC12624812, F8
Automatic matches of the figure's words to Homo sapiens gene names (unchecked): DECR1, CYBA, CYBB, DUOX1, DUOX2, NCF1, NCF2, NCF4, NOX1, NOX3, NOX4, NOX5, RAC1, CXCL10, CXCL11, CXCL12, CXCL13, CXCL14, CXCL9, PF4, CXCL1, CXCL2, CXCL3, CXCL5, CXCL6, CXCL8, PPBP, H1-0, H1-1, H1-2, H1-3, H1-4, H1-5, H1-6, H1-7, H1-8, H1-10, H2AB1, H2AJ, H2AZ2, H2AX, MACROH2A1, MACROH2A2, H2AZ1, H2AC1, H2AC6, H2AC7, H2AC12, H2AC14, H2AC21, H2AC20, H2AC25, H2BC1, H2BC3, H2BC5, H2BC9, H2BC11, H2BC12, H2BC13, H2BC14, H2BC15, H2BC17, H2BC18, H2BC19P, H2BC20P, H2BC21, H2BC26, H2BC12L, H2BW2, H2BW1, H3-4, H3-5, H4C7, SPINK5, XRCC1, PBRM1, ELK3, EPHB1, SLC6A2

Caption: Neutrophil extracellular traps (NETs) in renal cell carcinoma (RCC): mechanisms, microenvironmental interactions, and therapeutic strategies. This schematic summarizes the multifactorial roles of NETs in RCC progression, integrating metabolic regulation, immune system interactions, and opportunities for targeted therapy. Distinct panels (A-F) describe sequential and interconnected processes, with arrows depicting mechanistic flow and potential therapeutic interventions. (A) Neutrophil polarization: TANs exhibit functional plasticity, capable of polarizing toward either anti-tumorigenic N1 or pro-tumorigenic N2 phenotypes depending on microenvironmental cues. N1 neutrophils facilitate tumor cell clearance by enhancing cytotoxic activity and supporting immune surveillance. In contrast, N2 neutrophils contribute to tumor progression through mechanisms, including immunosuppression, promotion of angiogenesis, and extracellular matrix remodeling. Within the RCC microenvironment, elevated levels of transforming growth factor beta, sustained hypoxia, and suppressive exosomal signaling can drive and stabilize N2 polarization. These conditions may limit phenotypic plasticity and render reprogramming toward the N1 state therapeutically resistant. (B) Metabolic pathways regulating NETosis: NET formation is tightly controlled by metabolic reprogramming within neutrophils. Key pathways include glycolytic shifts, NADPH oxidase activity, mitochondrial oxidative phosphorylation, calcium signaling, protein kinase cascades, transcriptional regulation, and inflammasome activation, all of which enhance the release of NET. (C) Other regulatory factors influencing NETosis: diverse microenvironmental cues further modulate NETosis, including cytokines, chemokines, reactive nitrogen species, toll-like receptor signaling, microbial products, apoptosis and necrosis-derived factors, histone modifications, and endothelial interactions. These pathways integrate with metabolic signals to fine-tune NET formation. (D) NETosis and NET formation: upon stimulation, neutrophils undergo NETosis, expelling decondensed chromatin decorated with histones and antimicrobial proteins into the extracellular space as NETs. These structures can trap pathogens but also promote cancer progression by supporting tumor cell adhesion, invasion, immune evasion, and angiogenesis. (E) Tumor microenvironment and immune interaction: within the RCC microenvironment, NETs interact with tumor and stromal cells, fostering an immunosuppressive niche. They reshape immune infiltration patterns, promote recruitment of suppressive myeloid populations, and facilitate metastatic dissemination by preparing pre-metastatic niches and supporting vascular remodeling. (F) Therapeutic targeting of NETs: strategies to disrupt NET-mediated tumor promotion include metabolic reprogramming of RCC cells, inhibition of NET formation pathways, targeting tumor-associated neutrophil recruitment and polarization, enzymatic degradation of NET DNA structures, blocking NET-cancer cell interactions, developing novel immune checkpoints, and combining NET-targeted approaches with other immunotherapies. NADPH, nicotinamide adenine dinucleotide phosphate; NET, neutrophil extracellular trap; OXPHOS, oxidative phosphorylation; RCC, renal cell carcinoma; TAN, tumor-associated neutrophil; TLR, toll-like receptor
